cholesterol (Homo sapiens): relations recorded in HumanCyc
Pathway Commons derived these pairs by rule from the database's reactions. Any PMIDs belong to those reactions, and may not test the pair.

cholesterol is used to produce 25-hydroxycholesterol [PMID 9852097]; 7alpha-hydroxycholesterol [PMID 2384150, 12093894, 12543708]; acceptor; adenosine 3',5'-bismonophosphate(4-) [PMID 9799594, 11416019, 12145317, 12730293]; cholest-5-en-3b-yl (13Z-docosenoate); cholesterol sulfate(1-) [PMID 11416019, 12145317, 12730293]; cholesteryl arachidonate; cholesteryl gamma-linolenate; cholesteryl linoleate [PMID 2760547, 7822296, 9242919]; cholesteryl oleate [PMID 2760547, 7822296, 9242919]; cholesteryl palmitate [PMID 2760547, 7822296, 9242919]; cholesteryl stearate; coenzyme A(4-) [PMID 2760547, 7822296, 8049197, 8407899, 9242919, 9756920 and 5 more].
cholesterol reacts with 3'-phosphonato-5'-adenylyl sulfate(4-) [PMID 9799594, 11416019, 12145317, 12730293]; arachidonoyl-CoA(4-) [PMID 2760547, 7822296, 9242919]; erucoyl-CoA(4-); gamma-linolenoyl-CoA(4-) [PMID 2760547, 7822296, 9242919]; hydrogen donor; linoleoyl-CoA(4-); long-chain fatty acyl-CoA; oleoyl-CoA(4-); palmitoyl-CoA(4-) [PMID 2760547, 7822296, 9242919]; stearoyl-CoA(4-) [PMID 2760547, 7822296, 9242919].